MNXR198658: FMN reductase [NAD(P)H]

Reaction: FMNH2 (MNXM1107623) + NAD(P) (MNXM137) = FMN (MNXM1364148) + NAD(P)H (MNXM162231)
Not balanced or not checked.
EC numbers: 1.5.1.39 (FMN reductase [NAD(P)H])

The same reaction in each source database:
- MetaCyc FMN-RED-RXN: NAD(P)H + Ox-FMN-Flavoproteins + 2 H+ => NAD(P)+ + Red-FMNH2-Flavoproteins
- MetaCyc FMNREDUCT-RXN: FMNH2 + NAD(P)+ <= FMN + NAD(P)H + 2 H+
